MNXR102008: Novobiocin exchange

Reaction: novobiocin [side 1] = novobiocin [side 2]
Mass and charge balanced. Transport between compartments.

The same reaction in each source database:
- BiGG EX_novbcn_e (Novobiocin exchange): Novobiocin [model boundary] = Novobiocin [extracellular]
- BiGG NOVBCNtex (Novobiocin transport via diffusion (extracellular to periplasm)): Novobiocin [periplasm] = Novobiocin [extracellular]
- Rhea 35175: novobiocin(in) = novobiocin(out)
- ModelSEED rxn46935 (novobiocin export): Novobiocin [inside] = Novobiocin [outside]
